EC 5.6.1.2: dynein ATPase (BRENDA) (part 2 of 4)

Protein in Dictyostelium discoideum: studied in [Mogami 2007, Shima 2006a, Shima 2006b, Imamula 2007, Kon 2009, Houdusse 2009, McNaughton 2010, Roberts 2012]; dhcA (P34036) (dynein heavy chain) [Uchimura 2015]
Reaction and mechanism in Dictyostelium discoideum: ATP + H2O + a dynein associated with a microtubule at position n = ADP + phosphate + a dynein associated with a microtubule at position n-1 (toward the minus end) (the active sites for microtubule binding and ATP hydrolysis communicate via conformational changes transduced through a ca. 10 nm length antiparallel coilded-coil stalk, which connects the binding domain to the roughly 300 kDa motor core. A balancing of opposing conformations in the stalk and microtubule binding domain (MTBD) enables modest ling-range interactions arising from ATP-binding in the motor core to induce a reaxation of the MTBD into the stable low affinity state) [McNaughton 2010]
Natural substrates and products in Dictyostelium discoideum: microtubules simultaneously accelerate the ATPase activity not only at the primary site but also at other site(s) in the dynein motor domain [Mogami 2007]; ATP + H2O + a dynein associated with a microtubule at position n -> ADP + phosphate + a dynein associated with a microtubule at position n-1 (toward the minus end) [Roberts 2012]; ATP + H2O + a dynein associated with a microtubule at position n -> ADP + phosphate + a dynein associated with a microtubule at position n-1 (toward the minus end) (dynein is a motor protein that moves on microtubules using the energy of adenosine triphosphate hydrolysis) [Uchimura 2015]
Substrates and products in Dictyostelium discoideum: according to power stroke model of dynein, the recovery stroke at the first isomerization step proceeds quickly at about 180 per s, whereas the power stroke at the second isomerization step is very slow with about 0.2 per s in the absence of microtubules. The presence of microtubules accelerates the second but not the first step [Mogami 2007]; robust microtubule sliding of dynein is driven by the power stroke of dynein tail. Slow microtubule sliding is independent of dynein orientation on a glass surface and is mechanically distinct from the sliding driven by the powerstroke of the tail [Shima 2006b]; at most of the intermediate states in the ATPase cycle, two mechanical processes proceed simultaneously: the motor domain in the poststroke state binds strongly to the microtubule with a Kd of 0.2 microM, whereas most of the motor domains in the prestroke state bind weakly to the microtubule with a Kd of >10 microM. The timings of the microtubule affinity change and tail swing are staggered at the recovery stroke step in which the tail swings from the poststroke to the prestroke position [Imamula 2007]; ATP + H2O + a dynein associated with a microtubule at position n -> ADP + phosphate + a dynein associated with a microtubule at position n-1 (toward the minus end) [Kon 2009]; ATP + H2O + a dynein associated with a microtubule at position n -> ADP + phosphate + a dynein associated with a microtubule at position n-1 (toward the minus end) (dynein is a motor protein that moves on microtubules using the energy of adenosine triphosphate hydrolysis. The alpha-tubulin residues R403 and E416 are critical for ATPase activation and directional movement of dynein. These residues form salt bridges with the residues in the dynein microtubule-binding domain that work in concert to induce registry change in the stalk coiled coil and activate the ATPase. The R403-E3390 salt bridge functions as a switch for this mechanism because of its reversed charge relative to other residues at the interface) [Uchimura 2015]
Metals and ions in Dictyostelium discoideum: Mg2+ (required) [Roberts 2012]
KM in Dictyostelium discoideum: 0.0321 mM for ATP (HFG380, microtubule-activated) [Kon 2009]
kcat in Dictyostelium discoideum: 4.9 s-1 for ATP (HFG380, basal activity) [Kon 2009]; 121.1 s-1 for ATP (HFG380, microtubule-activated activity) [Kon 2009]
Specific activity in Dictyostelium discoideum: in vitro motility assay using biotinylated cytoplasmic dyneins anchored on a glass surface [Shima 2006b]
Function in Dictyostelium discoideum: physiological function (dynein acts as a motor protein and converts the energy stored in ATP into movement by coupling the cycle of ATP hydrolysis to structural changes in the motor protein. The dynein motor family is composed of several axonemal forms that drive the beating of cilia, flagella and two cytoplasmic forms that are responsible for a range of cellular functions such as cargo transport, mitosis, and cell polarization) [Houdusse 2009]; evolution (dyneins are members of the AAA+ superfamily of ring-shaped enzymes) [Roberts 2012]; dynein ATPases are the largest known cytoskeletal motors and perform critical functions in cells: carrying cargo along microtubules in the cytoplasm and powering flagellar beating. ATP-driven remodeling of the linker domain in the dynein motor, structure-function analysis of the cytoplasmic dynein motor domain, motor mechanism, overview. Driving sliding between microtubules with energy that is supplied by interactions with the AAA+ modules. Conserved architecture of the head domains of cytoplasmic dynein, an open nucleotide-binding pocket at AAA1 is an intrinsic feature of dynein structure in the absence of nucleotide. Modeling [Roberts 2012]; physiological function (dynein is a motor protein that moves on microtubules using the energy of adenosine triphosphate hydrolysis) [Uchimura 2015]
Localisation in Dictyostelium discoideum: cytoplasm [Mogami 2007, Shima 2006a, Shima 2006b, Roberts 2012, Uchimura 2015]
Variants in Dictyostelium discoideum: expression of full-length two-headed heavy chain and of 380 kDa truncated single-head heavy chain. Four to five moelcules of single-headed heavy chain are required for continuous microtubule sliding, while one molecule of two-headed heavy chain is enough for sliding. The two heads of a single full-length dynein communicate with each other to take processive steps along a microtubule [Shima 2006a]; E2022Q (mutation in the Walker B motif of the AAA1 module. In the presence of ATP, the mutant is trapped in a single state, D*-ATP. It binds to microtubules with high affintiy, similar to wild-type) [Imamula 2007]; K1975T (Walker A mutation in the AAA1 module. Mutant tightly binds to microtubules in the presence and absence of ATP. The inhibition of ATP binding to the AAA1 ATPase site by the mutation completely blocks the ATP-induced dissociation of the complex with the microtubules) [Imamula 2007]; K2675T (Walker A mutation in the AAA1 module. Mutant tightly binds to microtubules in the presence and absence of ATP. Inhibition of ATP binding to the AAA3 ATPase site by the K2675T mutationdoes not block the ATP-induced dissociation of the complex with the microtubules) [Imamula 2007]; L3339C/I3517C (380-kDa motor domain mutant to introduce disulfide cross-linking) [Kon 2009]; L3339C/Q3510C (380-kDa motor domain mutant to introduce disulfide cross-linking) [Kon 2009]; HFG380: monomeric 380-kDa motor domain (amino acid residue 1383-4725) fused at its N-terminus with a 6xHis-Flag-EGFP tag [Kon 2009]; Q3340C/I3513C (380-kDa motor domain mutant to introduce disulfide cross-linking) [Kon 2009]
Subunits in Dictyostelium discoideum: the two heads of a single dynein heavy-chain communicate with each other to take processive steps along a microtubule [Shima 2006a]
Molecular weight in Dictyostelium discoideum: 380000 Da (cytoplasmic dynein motor domain) [Roberts 2012]
Crystal structure in Dictyostelium discoideum: all dyneins share a conserved motor domain. The core of the dynein motor domain consists of six tandem AAA+ ATPase domains. The first AAA+ domain (AAA1) is the primary site of ATP hydrolysis, whereas the other five domains (AAA2-6) have regulatory or structural functions. The dynein linker domain acts as a relatively rigid lever that amplifies small conformational changes in the AAA+ domains upon ATP hydrolysis [Houdusse 2009]; the active sites for microtubule binding and ATP hydrolysis communicate via conformational changes transduced through a ca. 10 nm length antiparallel coilded-coil stalk, which connects the binding domain to the roughly 300 kDa motor core. A balancing of opposing conformations in the stalk and microtubule binding domain (MTBD) enables modest ling-range interactions arising from ATP-binding in the motor core to induce a relaxation of the MTBD into the stable low affinity state [McNaughton 2010]; crystal structure analysis [Roberts 2012]
Cloning in Dictyostelium discoideum: expression of full-length heavy chain and of 380 kDa truncated heavy chain with N-terminal His-FLAG-biotin tandem tags in Dictyostelium discoideum [Shima 2006a]; expression of full-length or 380 kDa fragment of dynein heavy chain with His-FLAG-green fluorescent protein tandem tags or with His-FLAG-biotin tandem tags [Shima 2006b]; expression of C-terminal 380-kDa motor domain of cytoplasmic dynein heavy chain fused with His6-FLAG-GFP at its N-terminus and BFP at the interior of the AAA2 module, and fused with a His6-FLAG-biotinylation sequence at its N terminus [Imamula 2007]
Names used in Dictyostelium discoideum: dynein ATPase [Kon 2009]; dynein [Houdusse 2009, McNaughton 2010]

Protein in Chlamydomonas reinhardtii: studied in [King 1986, Pfister 1984, Johnson 1983, diBella 2004, Furuta 2009, Roberts 2012]; outer armless mutant oda1 [Burgess 2004]; BOP5 (Q5XPS1) (I1 intermediate chain dynein IC138) [Bower 2009]
Natural substrates and products in Chlamydomonas reinhardtii: ATP + H2O + a dynein associated with a microtubule at position n -> ADP + phosphate + a dynein associated with a microtubule at position n-1 (toward the minus end) [King 1986, Pfister 1984, Johnson 1983, Roberts 2012]; ATP + H2O + a dynein associated with a microtubule at position n -> ADP + phosphate + a dynein associated with a microtubule at position n-1 (toward the minus end) (the LC7 light chains of Chlamydomonas flagellar dyneins interact with components required for both motor assembly and regulation) [diBella 2004]
Substrates and products in Chlamydomonas reinhardtii: ATP + H2O + a dynein associated with a microtubule at position n -> ADP + phosphate + a dynein associated with a microtubule at position n-1 (toward the minus end) [diBella 2004]
Metals and ions in Chlamydomonas reinhardtii: Mg2+ (required) [Roberts 2012]
Specific activity in Chlamydomonas reinhardtii: 2.3 µmol/min/mg (reassembled subunits of 18S dynein) [Pfister 1984]
Function in Chlamydomonas reinhardtii: evolution (dyneins are members of the AAA+ superfamily of ring-shaped enzymes) [Roberts 2012]; dynein ATPases are the largest known cytoskeletal motors and perform critical functions in cells: carrying cargo along microtubules in the cytoplasm and powering flagellar beating. ATP-driven remodeling of the linker domain in the dynein motor, structure-function analysis of the flagellar dynein-c, motor mechanism, overview. Driving sliding between microtubules with energy that is supplied by interactions with the AAA+ modules. Architecture of the head domains of axonemal dynein-c comprising an asymmetric ring-like structure with the linker domain arching over one face. Modeling [Roberts 2012]
Localisation in Chlamydomonas reinhardtii: flagellum (of sperms) [King 1986]; flagellum [diBella 2004, Roberts 2012]; flagellar axoneme [Furuta 2009, Bower 2009]
Source tissue in Chlamydomonas reinhardtii: flagellate [Burgess 2004]
Subunits in Chlamydomonas reinhardtii: oligomer (alpha,LC1, 1 * 440000 + 1 * 16000, 18S dynein, alpha subunit) [King 1986]; oligomer (alpha, IC1,IC2,LC1-7, 1 * 420000 + 1 * 78000 + 1 * 69000 + 7 * 8000-20000, 18S dynein, beta subunit) [King 1986]; trimer (alpha,LC1,LC2, 1 * 400000 + 1 * 22000 + 1 * 18000, 12S dynein) [King 1986]; oligomer [Pfister 1984]; trimer [Pfister 1984]; structural analysis by negative stain electron microscopy, molecule consists of domains stem, head and stalk. Two alternative models of structure [Burgess 2004]; 3 heavy chains: alpha, beta, and gamma, several light chains: light chain 2: 16000 Da, beta/gamma as well as alpha/beta display higher ATPase activities than alpha/beta/gamma, alpha/gamma displays much lower ATPase activity than alpha/beta/gamma [Furuta 2009]
Molecular weight in Chlamydomonas reinhardtii: 16000 Da (alpha,LC1, 1 * 440000 + 1 * 16000, 18S dynein, alpha subunit) [King 1986]; 18000 Da (alpha,LC1,LC2, 1 * 400000 + 1 * 22000 + 1 * 18000, 12S dynein) [King 1986]; 22000 Da (alpha,LC1,LC2, 1 * 400000 + 1 * 22000 + 1 * 18000, 12S dynein) [King 1986]; 69000 Da (alpha, IC1,IC2,LC1-7, 1 * 420000 + 1 * 78000 + 1 * 69000 + 7 * 8000-20000, 18S dynein, beta subunit) [King 1986]; 78000 Da (alpha, IC1,IC2,LC1-7, 1 * 420000 + 1 * 78000 + 1 * 69000 + 7 * 8000-20000, 18S dynein, beta subunit) [King 1986]; 400000 Da (alpha,LC1,LC2, 1 * 400000 + 1 * 22000 + 1 * 18000, 12S dynein) [King 1986]; 420000 Da (alpha, IC1,IC2,LC1-7, 1 * 420000 + 1 * 78000 + 1 * 69000 + 7 * 8000-20000, 18S dynein, beta subunit) [King 1986]; 440000 Da (alpha,LC1, 1 * 440000 + 1 * 16000, 18S dynein, alpha subunit) [King 1986]; 500000 Da (12S dynein, scanning transmission electron microscopy) [Johnson 1983]; 1250000 Da (18S dynein, scanning transmission electron microscopy) [Johnson 1983]
Crystal structure in Chlamydomonas reinhardtii: crystal structure analysis [Roberts 2012]
Purification in Chlamydomonas reinhardtii: extraction of axonemes with high salt, 0.6 M KCl, 5-20% sucrose gradient centrifugation, hydroxylapatite [King 1986]; native native dynein-c from flagella [Roberts 2012]
Names used in Chlamydomonas reinhardtii: dynein [diBella 2004]; outer arm dynein [Furuta 2009]; dynein motor [Bower 2009]; flagellar dynein-c [Roberts 2012]

Protein in Tripneustes gratilla: sea urchin [Mocz 1990, Gibbons 1985, Bell 1983]
Natural substrates and products in Tripneustes gratilla: ATP + H2O + a dynein associated with a microtubule at position n -> ADP + phosphate + a dynein associated with a microtubule at position n-1 (toward the minus end) [Mocz 1990, Gibbons 1985, Bell 1983]
Activators (+) in Tripneustes gratilla: acetate (2fold activation, maximum between 0.5 and 0.7 M) [Gibbons 1985]; Cl- (more than 15fold activation between 0 and 1.0 M) [Gibbons 1985]; Lactate (2fold activation, maximum between 0.5 and 0.7 M) [Gibbons 1985]; succinate (2fold activation, maximum between 0.5 and 0.7 M) [Gibbons 1985]; NaCl (21S dynein 1, latent form, 14fold increase at 1 M NaCl) [Bell 1983]; Triton X-100 [Bell 1983]
Inhibitors (-) in Tripneustes gratilla: VO43- [Mocz 1990]; VO43- (50% inhibition at 0.00031 mM vanadate plus 0.15 M KCl, 0.0001 mM vanadate plus 0.20 M K-acetate, 0.00021 mM vanadate plus 0.20 M K-lactate, 0.00011 mM vanadate plus 0.20 M K2-succinate) [Gibbons 1985]
KM in Tripneustes gratilla: 0.001 mM for ATP (21S dynein 1) [Bell 1983]; 0.11 mM for ATP (12S dynein 2) [Bell 1983]
Specific activity in Tripneustes gratilla: 0.26 µmol/min/mg (latent activity of 21S dynein 1, increasing activity after exposure to 40°C, Triton X-100 or -SH reagents) [Bell 1983]
Source tissue in Tripneustes gratilla: semen [Gibbons 1985]
Subunits in Tripneustes gratilla: oligomer (alpha1,alpha2,IC1,IC2,IC3,LC1-LC4, 1 * 333000 + 1 * 320000 + 1 * 122000 + 1 * 90000 + 1 * 76000 + 1 * 76000 + 4 * 24000-14000, 21S dynein 1, SDS-PAGE) [Bell 1983]
Molecular weight in Tripneustes gratilla: 76000 Da (alpha1,alpha2,IC1,IC2,IC3,LC1-LC4, 1 * 333000 + 1 * 320000 + 1 * 122000 + 1 * 90000 + 1 * 76000 + 1 * 76000 + 4 * 24000-14000, 21S dynein 1, SDS-PAGE) [Bell 1983]; 90000 Da (alpha1,alpha2,IC1,IC2,IC3,LC1-LC4, 1 * 333000 + 1 * 320000 + 1 * 122000 + 1 * 90000 + 1 * 76000 + 1 * 76000 + 4 * 24000-14000, 21S dynein 1, SDS-PAGE) [Bell 1983]; 122000 Da (alpha1,alpha2,IC1,IC2,IC3,LC1-LC4, 1 * 333000 + 1 * 320000 + 1 * 122000 + 1 * 90000 + 1 * 76000 + 1 * 76000 + 4 * 24000-14000, 21S dynein 1, SDS-PAGE) [Bell 1983]; 320000 Da (alpha1,alpha2,IC1,IC2,IC3,LC1-LC4, 1 * 333000 + 1 * 320000 + 1 * 122000 + 1 * 90000 + 1 * 76000 + 1 * 76000 + 4 * 24000-14000, 21S dynein 1, SDS-PAGE) [Bell 1983]; 333000 Da (alpha1,alpha2,IC1,IC2,IC3,LC1-LC4, 1 * 333000 + 1 * 320000 + 1 * 122000 + 1 * 90000 + 1 * 76000 + 1 * 76000 + 4 * 24000-14000, 21S dynein 1, SDS-PAGE) [Bell 1983]; 720000 Da (12S dynein 2, analytical gel electrophoreses) [Bell 1983]; 1250000 Da (21S dynein 1, analytical centrifugation, sedimentation-diffusion, sedimentation equilibrium) [Bell 1983]
pH optimum in Tripneustes gratilla: 7.5-8 (12S dynein 2) [Bell 1983]; 10.5 (21S dynein 1) [Bell 1983]
pH range in Tripneustes gratilla: 6-10.5 (gradual increase from pH 6 to pH 9, sharp peak at pH 10.5) [Bell 1983]
Stability in Tripneustes gratilla: VO43- and Fe(III)-ATP mediate photolysis of dynein heavy chains at specific sites [Mocz 1990]

Protein in Hemicentrotus pulcherrimus: sea urchin [Wada 1991]; studied in [Hisanaga S.I.; Sakai 1986, Fujiwara 1982]
Natural substrates and products in Hemicentrotus pulcherrimus: ATP + H2O + a dynein associated with a microtubule at position n -> ADP + phosphate + a dynein associated with a microtubule at position n-1 (toward the minus end) [Wada 1991, Hisanaga S.I.; Sakai 1986, Fujiwara 1982]
Activators (+) in Hemicentrotus pulcherrimus: Calmodulin (from porcine brain, 3-to 8fold) [Hisanaga S.I.; Sakai 1986]; sea urchin egg (3-to 8fold) [Hisanaga S.I.; Sakai 1986]; Triton X-100 (3.5fold activation, 0.1%) [Hisanaga S.I.; Sakai 1986]; myristoyl-CoA (activats at 0.01 mM, inhibits at 0.04 mM) [Fujiwara 1982]; palmitoyl-CoA (activates dynein between 2 and 0.01 mM, inhibites at 0.04 mM) [Fujiwara 1982]
Inhibitors (-) in Hemicentrotus pulcherrimus: erythro-9-[3-(2-hydroxynonyl)]adenine (half maximal inhibition at 3 to 5 mM) [Hisanaga S.I.; Sakai 1986]; VO43- (50% inhibition at 0.001 mM) [Hisanaga S.I.; Sakai 1986]; myristoyl-CoA (0.040 mM, activates at 0.010 mM) [Fujiwara 1982]; palmitoyl-CoA (noncompetitive inhibition of 14S dynein ATPase at 0.040 mM, bovine serum albumin (1mg/ml) and spermine (0.1 and 1 mM) reverse inhibition) [Fujiwara 1982]
KM in Hemicentrotus pulcherrimus: 12 mM for ATP (12S sucrose gradient fraction of inner arm dynein) [Wada 1991]; 46 mM for ATP (21S sucrose gradient fraction of outer arm dynein) [Wada 1991]
Specific activity in Hemicentrotus pulcherrimus: 0.12 µmol/min/mg (12S sucrose gradient fraction of inner arm dynein) [Wada 1991]; 1.1 µmol/min/mg (21S sucrose gradient fraction of outer arm dynein) [Wada 1991]; 0.8 µmol/min/mg (12S sucrose gradient fraction) [Hisanaga S.I.; Sakai 1986]; 2.23 µmol/min/mg (14S dynein ATPase) [Fujiwara 1982]
Localisation in Hemicentrotus pulcherrimus: flagellum (of sperms) [Wada 1991]; cytoplasm [Hisanaga S.I.; Sakai 1986]
Source tissue in Hemicentrotus pulcherrimus: semen [Wada 1991]; egg [Hisanaga S.I.; Sakai 1986]
Molecular weight in Hemicentrotus pulcherrimus: 550000 Da (12S sucrose density gradient fraction, calculated from sedimentation constant (12.3 S) and Stokes radius (10.2 nm)) [Hisanaga S.I.; Sakai 1986]
Purification in Hemicentrotus pulcherrimus: high-salt extraction [Wada 1991]; ammonium sulfate precipitation, Sepharose 4B, hydroxyapatite column, 5-20% sucrose density gradient [Hisanaga S.I.; Sakai 1986]

Protein in Mytilus edulis: blue mussel [Stephens 1992]
Natural substrates and products in Mytilus edulis: ATP + H2O + a dynein associated with a microtubule at position n -> ADP + phosphate + a dynein associated with a microtubule at position n-1 (toward the minus end) [Stephens 1992]
Specific activity in Mytilus edulis: 0.14 µmol/min/mg (sperm flagellar axonemes) [Stephens 1992]; 0.62 µmol/min/mg (salt extract with detergent) [Stephens 1992]; 0.72 µmol/min/mg (salt extract) [Stephens 1992]
Localisation in Mytilus edulis: cilium [Stephens 1992]; flagellum (of sperms) [Stephens 1992]
Source tissue in Mytilus edulis: semen [Stephens 1992]
Post-translational modification in Mytilus edulis: side-chain modification (cyclic AMP-dependent phosphorylation takes place on specific light chains in cilia but only on alpha heavy chains in flagella, phosphorylation has no effect on steady-state ATPase activity) [Stephens 1992]
Subunits in Mytilus edulis: oligomer (alpha1,alpha2,IC2,IC3,LC2,LC3,LC4, 1 * 450000 + 1 * 430000 + 1 * 96000 + 1 * 82000 + 1* 18000 + 1 * 16500 + 1 * 14000, dynein polypeptides from flagella, heavy chains, intermediate chains (IC) and light chains (LC), SDS-PAGE) [Stephens 1992]; oligomer (alpha1,alpha2,IC2,IC3,LC1,LC2,LC3, 1 * 450000 + 1 * 430000 + 1 * 94000 + 1 * 80000 + 1* 27000 + 1 * 21000 + 1 * 17000, dynein polypeptides from cilia, heavy chains, intermediate chains (IC) and light chains (LC), SDS-PAGE) [Stephens 1992]
Molecular weight in Mytilus edulis: 14000 Da (alpha1,alpha2,IC2,IC3,LC2,LC3,LC4, 1 * 450000 + 1 * 430000 + 1 * 96000 + 1 * 82000 + 1* 18000 + 1 * 16500 + 1 * 14000, dynein polypeptides from flagella, heavy chains, intermediate chains (IC) and light chains (LC), SDS-PAGE) [Stephens 1992]; 16500 Da (alpha1,alpha2,IC2,IC3,LC2,LC3,LC4, 1 * 450000 + 1 * 430000 + 1 * 96000 + 1 * 82000 + 1* 18000 + 1 * 16500 + 1 * 14000, dynein polypeptides from flagella, heavy chains, intermediate chains (IC) and light chains (LC), SDS-PAGE) [Stephens 1992]; 17000 Da (alpha1,alpha2,IC2,IC3,LC1,LC2,LC3, 1 * 450000 + 1 * 430000 + 1 * 94000 + 1 * 80000 + 1* 27000 + 1 * 21000 + 1 * 17000, dynein polypeptides from cilia, heavy chains, intermediate chains (IC) and light chains (LC), SDS-PAGE) [Stephens 1992]; 21000 Da (alpha1,alpha2,IC2,IC3,LC1,LC2,LC3, 1 * 450000 + 1 * 430000 + 1 * 94000 + 1 * 80000 + 1* 27000 + 1 * 21000 + 1 * 17000, dynein polypeptides from cilia, heavy chains, intermediate chains (IC) and light chains (LC), SDS-PAGE) [Stephens 1992]; 80000 Da (alpha1,alpha2,IC2,IC3,LC1,LC2,LC3, 1 * 450000 + 1 * 430000 + 1 * 94000 + 1 * 80000 + 1* 27000 + 1 * 21000 + 1 * 17000, dynein polypeptides from cilia, heavy chains, intermediate chains (IC) and light chains (LC), SDS-PAGE) [Stephens 1992]; 82000 Da (alpha1,alpha2,IC2,IC3,LC2,LC3,LC4, 1 * 450000 + 1 * 430000 + 1 * 96000 + 1 * 82000 + 1* 18000 + 1 * 16500 + 1 * 14000, dynein polypeptides from flagella, heavy chains, intermediate chains (IC) and light chains (LC), SDS-PAGE) [Stephens 1992]; 94000 Da (alpha1,alpha2,IC2,IC3,LC1,LC2,LC3, 1 * 450000 + 1 * 430000 + 1 * 94000 + 1 * 80000 + 1* 27000 + 1 * 21000 + 1 * 17000, dynein polypeptides from cilia, heavy chains, intermediate chains (IC) and light chains (LC), SDS-PAGE) [Stephens 1992]; 96000 Da (alpha1,alpha2,IC2,IC3,LC2,LC3,LC4, 1 * 450000 + 1 * 430000 + 1 * 96000 + 1 * 82000 + 1* 18000 + 1 * 16500 + 1 * 14000, dynein polypeptides from flagella, heavy chains, intermediate chains (IC) and light chains (LC), SDS-PAGE) [Stephens 1992]; 430000 Da (alpha1,alpha2,IC2,IC3,LC2,LC3,LC4, 1 * 450000 + 1 * 430000 + 1 * 96000 + 1 * 82000 + 1* 18000 + 1 * 16500 + 1 * 14000, dynein polypeptides from flagella, heavy chains, intermediate chains (IC) and light chains (LC), SDS-PAGE) [Stephens 1992]; 430000 Da (alpha1,alpha2,IC2,IC3,LC1,LC2,LC3, 1 * 450000 + 1 * 430000 + 1 * 94000 + 1 * 80000 + 1* 27000 + 1 * 21000 + 1 * 17000, dynein polypeptides from cilia, heavy chains, intermediate chains (IC) and light chains (LC), SDS-PAGE) [Stephens 1992]
Molecular weight in Mytilus edulis: 450000 Da (alpha1,alpha2,IC2,IC3,LC2,LC3,LC4, 1 * 450000 + 1 * 430000 + 1 * 96000 + 1 * 82000 + 1* 18000 + 1 * 16500 + 1 * 14000, dynein polypeptides from flagella, heavy chains, intermediate chains (IC) and light chains (LC), SDS-PAGE) [Stephens 1992]; 450000 Da (alpha1,alpha2,IC2,IC3,LC1,LC2,LC3, 1 * 450000 + 1 * 430000 + 1 * 94000 + 1 * 80000 + 1* 27000 + 1 * 21000 + 1 * 17000, dynein polypeptides from cilia, heavy chains, intermediate chains (IC) and light chains (LC), SDS-PAGE) [Stephens 1992]
Purification in Mytilus edulis: high-salt extraction, sucrose gradient [Stephens 1992]

Protein in Gallus gallus: white leghorn [Ashizawa 1990]; studied in [Ashizawa 2013]
Natural substrates and products in Gallus gallus: ATP + H2O + a dynein associated with a microtubule at position n -> ADP + phosphate + a dynein associated with a microtubule at position n-1 (toward the minus end) [Ashizawa 1990, Ashizawa 2013]
Metals and ions in Gallus gallus: Ca2+ (activates at low temperatures, Ca2+ is essential, at the axonemal level, for initiation of the intrinsic motility of fowl spermat 30°C, but this Ca2+-dependent mechanism might be different from that involved in restoration of motility of intact sperm at 40°C) [Ashizawa 2013]; Mg2+ (required) [Ashizawa 2013]
Activators (+) in Gallus gallus: KCl (concentrations of 0.2 to 0.4 M stimulate enzyme activity 1.4 to 1.6fold) [Ashizawa 1990]; NaCl (concentrations of 0.2 to 0.4 M stimulate enzyme activity 1.4 to 1.6fold) [Ashizawa 1990]; NH4Cl (concentrations of 0.2 to 0.4 M stimulate enzyme activity 1.4 to 1.6fold) [Ashizawa 1990]; Lys-Phe-Gly-Val-Gly-Phe-Lys [Ashizawa 2013]; stimulation of fowl sperm motility by temperature, Ca2+, and phosphatase inhibition is not simply associated with an increase of flagellar dynein-ATPase activity [Ashizawa 2013]; Val-Ala-Ile-Thr-Val-Leu-Val-Lys [Ashizawa 2013]
Inhibitors (-) in Gallus gallus: EGTA (inhibits demembranated sperm motility at 30°C, reversible by Ca2+, is less effective at 40°C) [Ashizawa 2013]; only intact but also demembranated cytosol-free sperm are motile at 30°C, but inactive at 40°C [Ashizawa 2013]; vanadate (almost complete inhibition at 0.05 mM and 30-40°C) [Ashizawa 2013]
Specific activity in Gallus gallus: 0.01 µmol/min/mg (activity in crude dynein extract of fowl spermatozoa at 40°C) [Ashizawa 1990]
Function in Gallus gallus: potential mechanisms of the reversible temperature-dependent immobilization of fowl sperm [Ashizawa 2013]; physiological function (indirect, but not direct, involvement of dynein-ATPase activity on the reversible temperature-dependent immobilization, role of the enzyme in sperm motility, overview) [Ashizawa 2013]
Source tissue in Gallus gallus: sperm [Ashizawa 2013]
pH optimum in Gallus gallus: 7.9 (assay at) [Ashizawa 2013]
Temperature optimum in Gallus gallus: 40 °C (higher activity at compared to 30°C) [Ashizawa 2013]
Temperature range in Gallus gallus: only intact but also demembranated cytosol-free sperm are motile at 30°C, but inactive at 40°C [Ashizawa 2013]
Names used in Gallus gallus: dynein-ATPase [Ashizawa 2013]

References:
[Stephens 1992] Stephens, R.E.; Prior, G. Dynein from serotonin-activated cilia and flagella: extraction characteristics and distinct sites for cAMP-dependent protein phosphorylation (1992), J. Cell Sci., 103, 999-1012.
[Wada 1991] Wada, S.; Okuno, M.; Mohri, H. Inner arm dynein ATPase fraction of sea urchin sperm flagella causes active sliding of axonemal outer doublet microtubule (1991), Biochem. Biophys. Res. Commun., 175, 173-178.
[Ashizawa 1990] Ashizawa, K.; Hori, M. Activation of dynein adenosine triphosphatase and flagellar motility of demembranated spermatozoa by monovalent salts at 40 degrees C in the domestic fowl, Gallus domesticus (1990), Comp. Biochem. Physiol. A, 97, 325-328.
[Mocz 1990] Mocz, G.; Gibbons, I.R. Iron(III)-mediated photolysis of outer arm dynein ATPase from sea urchin sperm flagella (1990), J. Biol. Chem., 265, 2917-2922.
[Hisanaga S.I.; Sakai 1986] Hisanaga S.I.; Sakai, H. Purification of cytoplasmic dynein from sea urchin eggs (1986), Methods Enzymol., 134, 337-351.
[King 1986] King, S.M.; Otter, T.; Witman, G.B. Purification and characterization of Chlamydomonas flagellar dyneins (1986), Methods Enzymol., 134, 291-306.
[Gibbons 1985] Gibbons, B.H.; Tang, W.J.Y.; Gibbons, I.R. Organic anions stabilize the reactivated motility of sperm flagella and the latency of dynein 1 ATPase activity (1985), J. Cell Biol., 101, 1281-1287.
[Pfister 1984] Pfister, K.K.; Witman, G.B. Subfractions of Chlamydomonas 18 S dynein into two unique subunits containing ATPase activity (1984), J. Biol. Chem., 259, 12072-12080.
[Johnson 1983] Johnson, K.A.; Wall, J.S. Structure and molecular weight of the dynein ATPase (1983), J. Cell Biol., 96, 669-678.
[Bell 1983] Bell, C.W.; Gibbons, I.R. Preparation and properties of dynein ATPase (1983), Muscle Nonmuscle Motil., 2, 1-36.
[Fujiwara 1982] Fujiwara, A.; Yokokawa, M.; Hino, A.; Yasumasu, I. Inhibition by palmitoyl CoA of dynein ATPase from sea urchin spermatozoa (1982), J. Biochem., 92, 441-447.
[Burgess 2004] Burgess, S.A.; Walker, M.L.; Sakakibara, H.; Oiwa, K.; Knight, P.J. The structure of dynein-c by negative stain electron microscopy (2004), J. Struct. Biol., 146, 205-216.
[diBella 2004] diBella, L.M.; Sakato, M.; Patel-King, R.S.; Pazour, G.J.; King, S.M. The LC7 light chains of Chlamydomonas flagellar dyneins interact with components required for both motor assembly and regulation (2004), Mol. Biol. Cell, 15, 4633-4646.
[Mogami 2007] Mogami, T.; Kon, T.; Ito, K.; Sutoh, K. Kinetic characterization of tail swing steps in the ATPase cycle of Dictyostelium cytoplasmic dynein (2007), J. Biol. Chem., 282, 21639-21644.
[Shima 2006a] Shima, T.; Imamula, K.; Kon, T.; Ohkura, R.; Sutoh, K. Head-head coordination is required for the processive motion of cytoplasmic dynein, an AAA+ molecular motor (2006), J. Struct. Biol., 156, 182-189.
[Shima 2006b] Shima, T.; Kon, T.; Imamula, K.; Ohkura, R.; Sutoh, K. Two modes of microtubule sliding driven by cytoplasmic dynein (2006), Proc. Natl. Acad. Sci. USA, 103, 17736-17740.
[Imamula 2007] Imamula, K.; Kon, T.; Ohkura, R.; Sutoh, K. The coordination of cyclic microtubule association/dissociation and tail swing of cytoplasmic dynein (2007), Proc. Natl. Acad. Sci. USA, 104, 16134-16139.
[Furuta 2009] Furuta, A.; Yagi, T.; Yanagisawa, H.A.; Higuchi, H.; Kamiya, R. Systematic comparison of in vitro motile properties between Chlamydomonas wild-type and mutant outer arm dyneins each lacking one of the three heavy chains (2009), J. Biol. Chem., 284, 5927-5935.
[Bower 2009] Bower, R.; Vanderwaal, K.; OToole, E.; Fox, L.; Perrone, C.; Mueller, J.; Wirschell, M.; Kamiya, R.; Sale, W.S.; Porter, M.E. IC138 defines a subdomain at the base of the I1 dynein that regulates microtubule sliding and flagellar motility (2009), Mol. Biol. Cell, 20, 3055-3063.
[Kon 2009] Kon, T.; Imamula, K.; Roberts, A.J.; Ohkura, R.; Knight, P.J.; Gibbons, I.R.; Burgess, S.A.; Sutoh, K. Helix sliding in the stalk coiled coil of dynein couples ATPase and microtubule binding (2009), Nat. Struct. Mol. Biol., 16, 325-333.
[Houdusse 2009] Houdusse, A.; Carter, A.P. Dynein swings into action (2009), Cell, 136, 395-396.
[McNaughton 2010] McNaughton, L.; Tikhonenko, I.; Banavali, N.K.; LeMaster, D.M.; Koonce, M.P. A low affinity ground state conformation for the dynein microtubule binding domain (2010), J. Biol. Chem., 285, 15994-16002.
[Roberts 2012] Roberts, A.J.; Malkova, B.; Walker, M.L.; Sakakibara, H.; Numata, N.; Kon, T.; Ohkura, R.; Edwards, T.A.; Knight, P.J.; Sutoh, K.; Oiwa, K.; Burgess, S.A. ATP-driven remodeling of the linker domain in the dynein motor (2012), Structure, 20, 1670-1680.
[Ashizawa 2013] Ashizawa, K.; Oyama, N.; Katayama, S.; Narumi, K.; Tatemoto, H.; Tsuzuki, Y. Regulation of fowl sperm motility: evidence for the indirect, but not direct, involvement of dynein-ATPase activity on the reversible temperature-dependent immobilization (2013), Theriogenology, 79, 558-565.
[Uchimura 2015] Uchimura, S.; Fujii, T.; Takazaki, H.; Ayukawa, R.; Nishikawa, Y.; Minoura, I.; Hachikubo, Y.; Kurisu, G.; Sutoh, K.; Kon, T.; Namba, K.; Muto, E. A flipped ion pair at the dynein-microtubule interface is critical for dynein motility and ATPase activation (2015), J. Cell Biol., 208, 211-222 .